2-oxoglutarate decarboxylation to succinyl-CoA

3 reactions in ModelSEED biochemistry, ordered through shared intermediates.

1. RXN-7716.c (rxn24411): NAD + Oxo-glutarate-dehydrogenase-DH-lipoyl <=> NADH + H+ + Oxo-glutarate-dehydrogenase-lipoyl. EC 1.8.1.4
2. alpha-ketoglutarate dehydrogenase (rxn17746): 2-Oxoglutarate + H+ + Oxo-glutarate-dehydrogenase-lipoyl <=> CO2 + Oxo-glutarate-dehydro-suc-DH-lipoyl. EC 1.2.4.2
3. dihydrolipoyllysine-residue succinyltransferase (rxn25982): Succinyl-CoA + Oxo-glutarate-dehydrogenase-DH-lipoyl <=> CoA + Oxo-glutarate-dehydro-suc-DH-lipoyl. EC 2.3.1.61

Classes: ; Generation of Precursor Metabolite and Energy